Hub genes associated with Interleukin-3-mediated signaling pathway
Gene expression analysis of MCF7 cell lines of breast cancer treated with herbal extract of Cissampelos pareira revealed association with viral diseases. Emine Güven. Gene Rep. 2021 Apr 23 ;23:101169-101169. PMC8062415, F7

Hub genes associated with Interleukin-3-mediated signaling pathway. (A) Subnetwork 1 and (B) Subnetwork 2 protein-protein interaction network. Specifically, “green” and “purple” indicate the nodes are up- and down-regulated, respectively. The progressive color changing represents the expression levels. The areas of the nodes indicate the degrees that the nodes connect to others. The node sizes represent ranking of significant genes in terms of degree centrality i.e., the greater quantity of neighbors a node has.

Candidate Homo sapiens genes, from OCR of the figure and alias matching: IGF2, FHL2, XIAP, THBS1, IGF1, PTPN12, PAPPA2, VTN, IGFALS, LYN, HES1
